Reaction: hexadecanoyl-[acp]:NAD+ trans-2-oxidoreductase
KEGG reaction R04969

[Equation]
Hexadecanoyl-[acp] + NAD+ <=> trans-Hexadec-2-enoyl-[acp] + NADH + H+

[Compounds]
* NAD+ (C00003, C21H28N7O14P2)
* NADH (C00004, C21H29N7O14P2)
* H+ (C00080, H)
* trans-Hexadec-2-enoyl-[acp] (C05763, C16H29OSR)
* Hexadecanoyl-[acp] (C05764, C16H31OSR)

[Substrate-product pairs]
* NAD+ / NADH (RC00001)
* trans-Hexadec-2-enoyl-[acp] / Hexadecanoyl-[acp] (RC00052)

[Pathways]
* Fatty acid biosynthesis (map00061)
* Metabolic pathways (map01100)
* Fatty acid metabolism (map01212)

[Modules]
* Fatty acid biosynthesis, elongation (M00083)

[Enzymes]
* enoyl-[acyl-carrier-protein] reductase (NADH) (EC 1.3.1.9)
* (EC 2.3.1.-)

[Orthologs]
* enoyl-[acyl-carrier protein] reductase I (fabI, K00208): Arabidopsis MOD1; E. coli fabI
* enoyl-[acyl-carrier protein] reductase / trans-2-enoyl-CoA reductase (NAD+) (fabV, ter, K00209)
* enoyl-[acyl-carrier protein] reductase II (fabK, K02371)
* fatty acid synthase, bacteria type (fas, K11533)
